Pathway figure: Metabolic pathways
Paper: Differential proteomic analysis highlights metabolic strategies associated with balhimycin production in Amycolatopsis balhimycina chemostat cultivations. Giuseppe Gallo, et al. Microb Cell Fact. 2010;9:95-95. PMC3004843, F5

Caption: Scheme of metabolic pathways where enzymes either upregulated (black boxes) or downregulated (white boxes) in LP are highlighted. Upregulation of central carbon metabolism enzymes suggests an increased availability of primary metabolite intermediates and ATP, GTP, NAD(P)H and FADH2 for anabolic processes under LP condition. Enzymes related to the synthesis of balhimycin precursors (red rectangles), such as Leu, Tyr, Asn, DPG and HPG and amino sugars, were upregulated during antibiotic production. Reactions are reported according to KEGG and BioCy metabolic pathway databases. Enzyme name abbreviations refer to Table 3 S (Additional file 1).
